MNXR206570: reaction in the MetaNetX namespace

Reaction: 13-hydroperoxy-H4-neuroprostane (MNXM1560449) + 4 17-peroxy-docosahexaenoate (MNXM164067) + 2 H2O (WATER) = 5 (4Z,7Z,10Z,13Z,16Z,19Z)-docosahexaenoate (MNXM7161) + 7 O2 (MNXM735438)
Not balanced or not checked.

The same reaction in each source database:
- VMH RE2861C: 7 O2 + 5 cervonic acid, C22:6 n-3 => 2 Water + 4 17-peroxy-docosahexaenoate + 13-hydroperoxy-H4-neuroprostane
